A compound

Properties
- Formula: C2H4NO2R

Reactions
- this compound + NAD+ + H2O <=> 2-Oxo acid + Ammonia + NADH + H+ (R01258, EC 1.4.1.5)
- this compound + H2O + Oxygen <=> 2-Oxo acid + Ammonia + Hydrogen peroxide (R01259, EC 1.4.3.2)
- this compound + Oxygen + NADPH <=> N-Hydroxy-amino acid + NADP+ + H2O (R01260, EC 1.14.13.-)
- L-Alanine + 2-Oxo acid <=> Pyruvate + this compound (R01261, EC 2.6.1.12)
- Glutathione + this compound <=> Cys-Gly + (5-L-Glutamyl)-L-amino acid (R01262, EC 2.3.2.2)
- N-Acyl-L-amino acid + H2O <=> Carboxylate + this compound (R01263, EC 3.5.1.14)
- N-Methyl-L-amino acid + H2O + Oxygen <=> this compound + Formaldehyde + Hydrogen peroxide (R01264, EC 1.5.3.2)
- this compound <=> D-Amino acid (R01265, EC 5.1.1.10)
- L-Ornithine + 2-Oxo acid <=> L-Glutamate 5-semialdehyde + this compound (R01343, EC 2.6.1.13)
- L-Asparagine + 2-Oxo acid <=> 2-Oxosuccinamate + this compound (R01346, EC 2.6.1.14)
- (5-L-Glutamyl)-L-amino acid <=> 5-Oxoproline + this compound (R03749, EC 4.3.2.9)
- N-Carbamoyl-L-amino acid + H2O <=> this compound + Ammonia + CO2 (R05782, EC 3.5.1.87)
- ATP + this compound + this compound <=> ADP + Orthophosphate + L-Aminoacyl-L-amino acid (R07642)
- L-Methionine + 2-Oxo acid <=> 4-Methylthio-2-oxobutanoic acid + this compound (R08618, EC 2.6.1.88)
- 2-Oxo-5-methylthiopentanoic acid + this compound <=> Homomethionine + 2-Oxo acid (R08622, EC 2.6.1.-)
- 2-Oxo-6-methylthiohexanoic acid + this compound <=> Dihomomethionine + 2-Oxo acid (R08626, EC 2.6.1.-)
- 2-Oxo-7-methylthioheptanoic acid + this compound <=> Trihomomethionine + 2-Oxo acid (R08630, EC 2.6.1.-)
- 2-Oxo-8-methylthiooctanoic acid + this compound <=> Tetrahomomethionine + 2-Oxo acid (R08638, EC 2.6.1.-)
- 2-Oxo-9-methylthiononanoic acid + this compound <=> Pentahomomethionine + 2-Oxo acid (R08643, EC 2.6.1.-)
- 2-Oxo-10-methylthiodecanoic acid + this compound <=> Hexahomomethionine + 2-Oxo acid (R08647, EC 2.6.1.-)
- L-Phenylalanine + 2-Oxo acid <=> Phenylpyruvate + this compound (R10499, EC 2.6.1.-)
- 2-Oxo-4-phenylbutyric acid + this compound <=> L-Homophenylalanine + 2-Oxo acid (R10503, EC 2.6.1.-)
- ATP + L-Arginine + this compound <=> ADP + Orthophosphate + L-Arginyl-L-amino acid (R11085, EC 6.3.2.48)
- Jasmonoyl-L-amino acid + H2O <=> (-)-Jasmonic acid + this compound (R11622, EC 3.5.1.127)
- ATP + (-)-Jasmonic acid + this compound <=> AMP + Diphosphate + Jasmonoyl-L-amino acid (R11950, EC 6.3.2.52)

Pathways
- Glutathione metabolism (map00480)
- ABC transporters (map02010)

This compound is L-Amino acid.
KEGG compound C00151
Also called: L-2-Amino acid

Comment
- Generic compound in reaction hierarchy

Cross-references
- PubChem: 3451
- ChEBI: 15705
